# cAMP-specific 3',5'-cyclic phosphodiesterase 4C (gene PDE4C, UniProt Q08493, HMDBP00631, locus 19p13.11); also called DPDE1, PDE21

Organism: Homo sapiens
EC: 3.1.4.53
Location: Cytoplasmic
General function: Involved in catalytic activity
Specific function: Hydrolyzes the second messenger cAMP, which is a key regulator of many important physiological processes.
Domains: PDEase_I (PF00233)

## Reactions
Adenosine 3',5'-cyclic phosphate + Water = Adenosine monophosphate (experimental data)
Cyclic AMP + Water = Adenosine monophosphate (experimental data; R00191)
Cyclic GMP + Water = Guanosine monophosphate (experimental data; R01234)

## Pathways
3',5'-cyclic AMP degradation; Morphine addiction (map05032); Purine metabolism (map00230)

## Associated metabolites
Cyclic AMP; Adenosine monophosphate; Cyclic GMP; Guanosine monophosphate; Water; Dyphylline (PMID 17139284, 17016423, 225216, 7925603); Ketotifen (PMID 1702263, 16313925); Iloprost (PMID 11551870, 12441759, 12952271, 2461561); Ibudilast (PMID 16313925)

## Gene Ontology
Biological process: signal transduction; negative regulation of insulin secretion; cAMP catabolic process
Cellular component: cytosol; primary cilium
Function: hydrolase activity, acting on ester bonds; catalytic activity; hydrolase activity; phosphoric ester hydrolase activity; phosphoric diester hydrolase activity; cyclic-nucleotide phosphodiesterase activity; 3',5'-cyclic-nucleotide phosphodiesterase activity
Molecular function: metal ion binding; drug binding; 3',5'-cyclic-AMP phosphodiesterase activity
Process: biological regulation; regulation of biological process; regulation of cellular process; signal transduction

## References
PMID 14702039, PMID 15302935, PMID 18187866, PMID 15057824, PMID 8413254, PMID 17727341, PMID 7843419, PMID 10574328